Reaction: (S)-coclaurine = (R)-norreticuline
Not balanced or not checked.
Compounds:
- (S)-coclaurine (MNXM1370976; chebi:57581), C17H20NO3, charge 1, SMILES COC1=C(O)C=C2C(=C1)CC[NH2+][C@H]2CC1=CC=C(O)C=C1
- (R)-norreticuline (MNXM5391; chebi:28658), C18H21NO4, charge 0, SMILES COC1=CC2=C(C=C1O)[C@@H](CC1=CC(O)=C(OC)C=C1)NCC2

The same reaction in each source database:
- ModelSEED: (S)-Coclaurine = N-Norreticuline

Names: R08456

Source identifiers: ModelSEED rxn12102
MetaNetX MNXR150277
